Compound: Auramycinone
KEGG compound C12419

Properties:
  Formula: C21H18O8
  Exact mass: 398.1002
  Mol weight: 398.36

Reactions:
  Auraviketone + NADPH + H+ <=> Auramycinone + NADP+ (R06677, EC 1.1.1.362)

Pathways:
  Biosynthesis of type II polyketide products (map01057)
  Biosynthesis of secondary metabolites (map01110)

Classification:
  Lipids > PK  Polyketides > PK13 Aromatic polyketides > PK1305 Anthracyclinones

Cross-references:
  CAS: 78173-89-4
  PubChem: 582809
  ChEBI: 31244
  NIKKAJI: J33.916D
